Organism: Homo sapiens
Assembly: Heteropentamer

Components:
- calcium(2+) (CHEBI:29108), 4 copies
- ANXA2 (Annexin A2, UniProt P07355), 2 copies
- S100A10 (Protein S100-A10, UniProt P60903), 2 copies
- AHNAK (Neuroblast differentiation-associated protein AHNAK, UniProt Q09666), 1 copy

Disease: Diseases, such as limb-girdle muscular dystrophy and a variety of myopathies, have been linked to the mutation of proteins involved in this complex.; Cancer [MONDO:0004992]: elevated expression levels of annexin A2 and S100-A10 have been detected in a range of solid organ tumours.
PDB structures: 4ftg, 4drw, 1a4p, 4hrg, 1bt6
Evidence: physical interaction evidence used in manual assertion (ECO:0000353)
References: PMID 23275167, PMID 22940583, PMID 9886297, PMID 3126079, PMID 11917092, PMID 23415230

Complex: AHNAK - Annexin A2 - S100-A10 complex
Complex Portal accession: CPX-850
Also called: AHNAK-p36-p11 complex; AHNAK - Annexin A2 - S100A10 complex; AHNAK - Annexin-2 - S100-A10 complex; AHNAK - Annexin-2 - S100A10 complex; AHNAK - Annexin II - S100A10 complex

Calcium-dependent membrane-tethering complex that acts on ruptured membranes and aids general membrane organisation. Rapid influx of Ca2+ at the rupture site activates complex formation by Ca2+ binding to Annexin A2; repair activity may also require dysferlin (O75923).

Properties: AHNAK binds the core complex of annexin A2 - S100-A10 (CPX-853) by arching its C-terminus over the S100-A10 dimer at the interface with the inner plasma membrane. Unlike other S100 protein family members, S100-A10 has no Ca2+ binding site and complex formation is required for efficient Ca2+-dependent membrane binding. Annexin A2 binds two Ca2+ ions.

Gene Ontology: actin filament binding (GO:0051015); plasma membrane protein complex (GO:0098797); calcium-dependent phospholipid binding (GO:0005544); positive regulation of plasma membrane repair (GO:1905686); plasma membrane (GO:0005886)